hydroxymethylene acetate (cpd33130) in ModelSEED biochemistry

formula C3H6O3, charge 0, mass 90.079; SMILES CC(=O)OCO; InChIKey JYVNDCLJHKQUHE-UHFFFAOYSA-N

MetaCyc CPD-19002

Formed in:
- NADPH + O2 + H+ + Acetol => H2O + NADP + hydroxymethylene acetate (rxn48129)
Consumed in:
- hydroxymethylene acetate => Acetate + Formaldehyde + H+ (rxn46409)